pathway: Taurine and hypotaurine metabolism

ModelSEED model template for mycobacteria. Each reaction is followed by the functional roles that bring it into a model.

H+ + L-Cysteate <=> CO2 + Taurine (rxn01231; conditional)
H2O + NAD + Hypotaurine <=> NADH + H+ + Taurine (rxn01230; conditional)
O2 + Cysteamine <=> H+ + Hypotaurine (rxn01785; conditional)
  requires: cysteamine dioxygenase (EC 1.13.11.19)
2 Cytochrome c3+ + Isethionate <=> 2 Cytochrome c2+ + Sulfoacetaldehyde (rxn04790; gapfilling)
Phosphate + Sulfoacetaldehyde <=> Sulfite + Acetylphosphate (rxn03923; conditional)
2-Oxoglutarate + Taurine <=> L-Glutamate + Sulfoacetaldehyde (rxn01233; conditional)
H2O + NAD + Sulfoacetaldehyde <=> NADH + 2 H+ + Sulfoacetate (rxn04789; conditional)
H2O + 2 Cytochrome c3+ + Taurine <=> NH3 + 2 Cytochrome c2+ + Sulfoacetaldehyde (rxn01234; conditional)
Pyruvate + Taurine <=> L-Alanine + Sulfoacetaldehyde (rxn03924; conditional)
ATP + Taurocyamine <=> ADP + H+ + N-Phosphotaurocyamine (rxn02685; conditional)
O2 + 2-Oxoglutarate + Taurine => CO2 + Succinate + Sulfite + Aminoacetaldehyde (rxn03630; conditional)
  requires: Alpha-ketoglutarate-dependent taurine dioxygenase (EC 1.14.11.17)
Taurine + (5-L-Glutamyl)-peptide <=> 5-Glutamyl-taurine + Peptide (rxn06025; conditional)
L-Arginine + Taurine <=> Ornithine + Taurocyamine (rxn14301; conditional)